Organism: Corynebacterium glutamicum R
Source: CollecTF

Activated targets (1):
- cgR_1264: site TATTTAATTA at NC_009342.1:1388371-1388380, Beta-gal reporter assay, DNA-array expression analysis, EMSA, qRT-PCR [RNA], PMID 18296524

Repressed targets (6):
Operon cgR_1269 to cgR_1265
  - cgR_1269: site TAATTAAATA at NC_009342.1:1396785-1396794, Beta-gal reporter assay, DNA-array expression analysis, DNAse footprinting, EMSA, qRT-PCR [RNA], Site directed mutagenesis, PMID 18296524
  - cgR_1268
  - cgR_1267
  - cgR_1266
  - cgR_1265
- cgR_2724: site TATTTAATTA at NC_009342.1:3016013-3016022, DNA-array expression analysis, EMSA, qRT-PCR [RNA], PMID 18296524

Regulon: ArnR regulon
Regulator gene: A4QDE6
